Pathway figure: Compounds secreted by adipocytes support tumor growth, angiogenesis and metastasis
Paper: Therapeutic Potential of Tumor Metabolic Reprogramming in Triple-Negative Breast Cancer. Gyöngyi Munkácsy, et al. Int J Mol Sci. 2023 Apr;24(8). PMC10138520, F2
Automatic matches of the figure's words to Homo sapiens gene names (unchecked): STAT3, IGF1, HGF, VEGFA, MMP11

Caption: Compounds secreted by adipocytes support tumor growth, angiogenesis and metastasis. Adipocyte-secreted adiponectin, resistin, IGF-1 (insulin-like growth factor 1), and HGF (hepatocyte growth factor) induce tumor growth via activation of the PI3K/Akt (phosphoinositide 3-kinase/protein kinase B) and STAT3 (signal transducer and activator of transcription protein 3) pathway. IGF-1 and HGF also activate the MAPK/ERK (mitogen-activated protein kinase/extracellular signal-regulated kinase) pathway, together with leptin. HGF, Leptin and VEGF-A (vascular endothelial growth factor A) are involved in angiogenesis, while secreted collagen VI and MMP11 (matrix metalloproteinase 11) play a role in tumor metastasis.
